Sulglicotide (INN)
KEGG drug D08546
Also called: Sulglycotide; Gliptide (TN)

Efficacy
- Anti-ulcerative

Classification
- Anatomical Therapeutic Chemical (ATC) classification > A ALIMENTARY TRACT AND METABOLISM > A02 DRUGS FOR ACID RELATED DISORDERS > A02B DRUGS FOR PEPTIC ULCER AND GASTRO-OESOPHAGEAL REFLUX DISEASE (GORD) > A02BX Other drugs for peptic ulcer and gastro-oesophageal reflux disease (GORD) > A02BX08 Sulglicotide

Comment
- ATC code: A02BX08

Cross-references
- CAS: 54182-59-1
- PubChem: 96025231
